# ubiquitin thioesterase protein OTUB2
KEGG ortholog K09603
Symbol: OTUB2
EC: 3.4.19.12

Functional classification:
KEGG Orthology (KO) > Brite Hierarchies > Protein families: metabolism > Peptidases and inhibitors
KEGG Orthology (KO) > Brite Hierarchies > Protein families: genetic information processing > Ubiquitin system
Enzymes > 3. Hydrolases > 3.4  Acting on peptide bonds (peptidases) > 3.4.19  Omega peptidases > 3.4.19.12  ubiquitinyl hydrolase 1
Peptidases and inhibitors > Cysteine peptidases > Family C65
Ubiquitin system > Deubiquitinating enzyme (DUB) > Ubiquitin-specific proteases (UBPs) > OTU

Genes in model organisms:
Homo sapiens (human): OTUB2
Mus musculus (house mouse): Otub2
Rattus norvegicus (rat): Otub2

Cross-references:
GO: 0004843

References:
Yashiroda H and Komatsu M. [Demystification of deubiquitinating enzyme] Tanpakushitsu Kakusan Koso 51:1173-82 (2006)
